MNXR130463: beta-galactosidase

Reaction: 2 beta-D-galactose = beta-1,3-Galactobiose + H2O
Not balanced or not checked.
Compounds:
- beta-D-galactose (MNXM112; chebi:27667), C6H12O6, charge 0, SMILES OC[C@H]1O[C@@H](O)[C@H](O)[C@@H](O)[C@H]1O
- beta-1,3-Galactobiose (MNXM164592; sabiorkM:26477)
- H2O (WATER; mnx:WATER), H2O, charge 0, SMILES [H]O[H]
EC numbers: 3.2.1.23 (beta-galactosidase)

The same reaction in each source database:
- SABIO-RK 11384: H2O + beta-1,3-Galactobiose = 2 beta-D-Galactose
